# Renin-angiotensin signaling pathway
KEGG network element N01743, Homo sapiens
Type: Reference

Definition:
AGT -- REN -> AngI -- ACE -> AngII -> AGTR

Steps:
1. AGT is converted or moved to AngI (Angiotensin I) by REN.
2. AngI is converted or moved to AngII (Angiotensin II) by ACE.
3. AngII activates AGTR (AGTR1, AGTR2).

Metabolites:
  Angiotensin I (C00873)
  Angiotensin II (C02135)

Genes:
  AGT; angiotensinogen (GeneID 183)
  REN; renin (GeneID 5972)
  ACE; angiotensin I converting enzyme (GeneID 1636)
  AGTR1; angiotensin II receptor type 1 (GeneID 185)
  AGTR2; angiotensin II receptor type 2 (GeneID 186)

Network maps:
  Renin-angiotensin-aldosterone signaling (nt06316)

Pathways:
  Renin-angiotensin system (hsa04614)
